MNXR156419: Exchange of 7-Ketolithocholate

Reaction: 7-Ketolithocholate [side 1] = 7-Ketolithocholate [side 2]
Mass and charge balanced. Transport between compartments.

The same reaction in each source database:
- BiGG EX_7klitchol_e (Exchange of 7-Ketolithocholate): 7-Ketolithocholate [model boundary] = 7-Ketolithocholate [extracellular]
- BiGG SK_7klitchol_c (Sink for 7-Ketolithocholate): 7-Ketolithocholate [model boundary] = 7-Ketolithocholate [cytosol]
